Published model iCB925: Butanoate metabolism
Organism: an organism that the file does not name
2 reactions and 3 genes.
The model file names no subsystems; reactions are grouped by the subsystem or pathway that their identifiers have in BiGG, VMH, KEGG or MetaCyc, so a group may be only a fragment of its pathway.

1. 3HBCD
   3hbcoa-R <=> b2coa + h2o  (cytoplasm)
   Genes: Cbei_2034 or Cbei_4544

2. HCO3 equilibration reaction (HCO3E), EC 4.2.1.1
   co2 + h2o <=> h + hco3  (cytoplasm)
   Genes: Cbei_4425